GRPEL2
Organism: Homo sapiens
Identifier: Q8TAA5
Protein name: GrpE protein homolog 2, mitochondrial

Regulation collected from pathway and interaction resources:
1. MYC (Myc proto-oncogene protein) activates GRPEL2 [SPIKE; PMID 17093053]

Intercellular roles and location: intracellular